Enzyme: Ros1
Species: Mus musculus
Database: iPTMnet
Note: the organism is that of the substrates

Substrates (phosphorylation sites) (1):
- Ros1 (Ros1 proto-oncogene, receptor tyrosine kinase): Y2267 (UniProt); PMID 11266449
